CellML model, repository ModelEngineering/ExplorerSB: Computer Modeling of Mitochondrial Tricarboxylic Acid Cycle, Oxidative Phosphorylation, Metabolite Transport, and Electrophysiology (part 2 of 2)

Publication: PMID 17591785

This CellML version of the model runs in OpenCell and COR to replicate the results of the original MATLAB code. The units are consistent. Note, to run the model the step size must be small in the order of 1e-6 and the tolerances are in the order of 1e-12.
ABSTRACT: A computational model of mitochondrial metabolism and electrophysiology is introduced and applied to analysis of data from isolated cardiac mitochondria and data on phosphate metabolites in striated muscle in vivo. This model is constructed based on detailed kinetics and thermodynamically balanced reaction mechanisms and a strict accounting of rapidly equilibrating biochemical species. Since building such a model requires introducing a large number of adjustable kinetic parameters, a correspondingly large amount of independent data from isolated mitochondria respiring on different substrates and subject to a variety of protocols is used to parameterize the model and ensure that it is challenged by a wide range of data corresponding to diverse conditions. The developed model is further validated by both in vitro data on isolated cardiac mitochondria and in vivo experimental measurements on human skeletal muscle. The validated model is used to predict the roles of NAD and ADP in regulating the tricarboxylic acid cycle dehydrogenase fluxes, demonstrating that NAD is the more important regulator. Further model predictions reveal that a decrease of cytosolic pH value results in decreases in mitochondrial membrane potential and a corresponding drop in the ability of the mitochondria to synthesize ATP at the hydrolysis potential required for cellular function.
The original paper reference is cited below:
Computer Modeling of Mitochondrial Tricarboxylic Acid Cycle, Oxidative Phosphorylation, Metabolite Transport, and Electrophysiology, Fan Wu, Feng Yang, Kalyan C. Vinnakota, Daniel A. Beard, 2007, Journal of Biological Chemistry, volume 282, no. 34. PubMed ID: 17591785

Component dSCOA_x_dt
  values: SCOA_x = 6.9627e-10 molar
  d(SCOA_x)/dtime = (J_akgd - J_scoas) / W_x
  dSCOA_x_dt = (J_akgd - J_scoas) / W_x
Component dCOASH_x_dt
  values: COASH_x = 0.0030107 molar
  d(COASH_x)/dtime = (-J_pdh - J_akgd + J_scoas + J_cits) / W_x
  dCOASH_x_dt = (-J_pdh - J_akgd + J_scoas + J_cits) / W_x
Component dSUC_x_dt
  values: SUC_x = 2.1681e-07 molar
  d(SUC_x)/dtime = (J_scoas - J_sdh + J_SUCMAL) / W_x
  dSUC_x_dt = (J_scoas - J_sdh + J_SUCMAL) / W_x
Component dFUM_x_dt
  values: FUM_x = 7.8476e-09 molar
  d(FUM_x)/dtime = (J_sdh - J_fum) / W_x
  dFUM_x_dt = (J_sdh - J_fum) / W_x
Component dMAL_x_dt
  values: MAL_x = 3.2191e-08 molar
  d(MAL_x)/dtime = (J_fum - J_mdh + J_MALPI - J_AKGMAL - J_CITMAL - J_SUCMAL) / W_x
  dMAL_x_dt = (J_fum - J_mdh + J_MALPI - J_AKGMAL - J_CITMAL - J_SUCMAL) / W_x
Component dOAA_x_dt
  values: OAA_x = 0.00089236 molar
  d(OAA_x)/dtime = (-J_cits + J_mdh + J_got) / W_x
  dOAA_x_dt = (-J_cits + J_mdh + J_got) / W_x
Component dGLU_x_dt
  values: GLU_x = 9.9311e-12 molar
  d(GLU_x)/dtime = (J_got + J_GLUH - J_ASPGLU) / W_x
  dGLU_x_dt = (J_got + J_GLUH - J_ASPGLU) / W_x
Component dASP_x_dt
  values: ASP_x = 0.00010217 molar
  d(ASP_x)/dtime = (-J_got + J_ASPGLU) / W_x
  dASP_x_dt = (-J_got + J_ASPGLU) / W_x
Component dO2_x_dt
  values: O2_x = 6.5e-05 molar, dO2_x_dt = 0 molar per second
  d(O2_x)/dtime = 0
Component dCO2_tot_x_dt
  values: CO2_tot_x = 0.0214 molar, dCO2_tot_x_dt = 0 molar per second
  d(CO2_tot_x)/dtime = 0
Component dCred_i_dt
  values: Cred_i = 9.6996e-08 molar
  d(Cred_i)/dtime = (2 * J_C3 - 2 * J_C4) / W_i
Component dATP_i_dt
  values: ATP_i = 1e-09 molar
  d(ATP_i)/dtime = (J_ATPt + J_ANT + J_AKi) / W_i
Component dADP_i_dt
  values: ADP_i = 1e-09 molar
  d(ADP_i)/dtime = (J_ADPt - J_ANT - 2 * J_AKi) / W_i
Component dAMP_i_dt
  values: AMP_i = 1e-09 molar
  d(AMP_i)/dtime = (J_AMPt + J_AKi) / W_i
Component dPI_i_dt
  values: PI_i = 0.00011574 molar
  d(PI_i)/dtime = (-J_PIHt + J_PIt + J_MALPI) / W_i
Component dPYR_i_dt
  values: PYR_i = 9.1804e-10 molar
  d(PYR_i)/dtime = (-J_PYRH + J_PYRt) / W_i
Component dCIT_i_dt
  values: CIT_i = 1e-09 molar
  d(CIT_i)/dtime = (-J_CITMAL + J_CITt) / W_i
Component dICIT_i_dt
  values: ICIT_i = 1e-09 molar
  d(ICIT_i)/dtime = J_ICITt / W_i
Component dAKG_i_dt
  values: AKG_i = 9.9995e-10 molar
  d(AKG_i)/dtime = (-J_AKGMAL + J_AKGt) / W_i
Component dSUC_i_dt
  values: SUC_i = 1e-09 molar
  d(SUC_i)/dtime = (J_SUCt - J_SUCMAL) / W_i
Component dFUM_i_dt
  values: FUM_i = 1e-09 molar
  d(FUM_i)/dtime = J_FUMt / W_i
Component dMAL_i_dt
  values: MAL_i = 1e-09 molar
  d(MAL_i)/dtime = (-J_MALPI + J_MALt + J_AKGMAL + J_CITMAL + J_SUCMAL) / W_i
Component dGLU_i_dt
  values: GLU_i = 5.7539e-12 molar
  d(GLU_i)/dtime = (-J_GLUH + J_ASPGLU + J_GLUt) / W_i
Component dASP_i_dt
  values: ASP_i = 4.4404e-09 molar
  d(ASP_i)/dtime = (-J_ASPGLU + J_ASPt) / W_i
Component dH_i_dt
  H_i = H_c
Component dMg_i_dt
  Mg_i = Mg_c
Component dK_i_dt
  K_i = K_c
Component dPYR_c_dt
  values: PYR_c = 1e-09 molar
  Rm_cyto = {0 if StateType = 0 or ExpType = 3 or ExpType = 4 or ExpType = 5; 1 if ExpType = 1 or ExpType = 2 or ExpType = 6; otherwise V_mito / V_cyto}
  d(PYR_c)/dtime = (-Rm_cyto) * J_PYRt / W_c
Component dCIT_c_dt
  values: CIT_c = 1e-09 molar
  Rm_cyto = {0 if StateType = 0 or ExpType = 5; 1 if ExpType = 1 or ExpType = 2 or ExpType = 6; otherwise V_mito / V_cyto}
  d(CIT_c)/dtime = (-Rm_cyto) * J_CITt / W_c
Component dICIT_c_dt
  values: ICIT_c = 1e-09 molar
  Rm_cyto = {0 if StateType = 0 or ExpType = 5; 1 if ExpType = 1 or ExpType = 2 or ExpType = 6; otherwise V_mito / V_cyto}
  d(ICIT_c)/dtime = (-Rm_cyto) * J_ICITt / W_c
Component dAKG_c_dt
  values: AKG_c = 1e-09 molar
  Rm_cyto = {0 if StateType = 0 or ExpType = 5; 1 if ExpType = 1 or ExpType = 2 or ExpType = 6; otherwise V_mito / V_cyto}
  d(AKG_c)/dtime = (-Rm_cyto) * J_AKGt / W_c
Component dSUC_c_dt
  values: SUC_c = 1e-09 molar
  Rm_cyto = {0 if StateType = 0 or ExpType = 5; 1 if ExpType = 1 or ExpType = 2 or ExpType = 6; otherwise V_mito / V_cyto}
  d(SUC_c)/dtime = (-Rm_cyto) * J_SUCt / W_c
Component dFUM_c_dt
  values: FUM_c = 1e-09 molar
  Rm_cyto = {0 if StateType = 0 or ExpType = 5; 1 if ExpType = 1 or ExpType = 2 or ExpType = 6; otherwise V_mito / V_cyto}
  d(FUM_c)/dtime = (-Rm_cyto) * J_FUMt / W_c
Component dMAL_c_dt
  values: MAL_c = 1e-09 molar
  Rm_cyto = {0 if StateType = 0 or ExpType = 5; 1 if ExpType = 1 or ExpType = 2 or ExpType = 6; otherwise V_mito / V_cyto}
  d(MAL_c)/dtime = (-Rm_cyto) * J_MALt / W_c
Component dGLU_c_dt
  values: GLU_c = 5.754e-12 molar
  Rm_cyto = {1 if ExpType = 1 or ExpType = 2 or ExpType = 5 or ExpType = 6; otherwise V_mito / V_cyto}
  d(GLU_c)/dtime = (-Rm_cyto) * J_GLUt / W_c
Component dASP_c_dt
  values: ASP_c = 4.4404e-09 molar
  Rm_cyto = {1 if ExpType = 1 or ExpType = 2 or ExpType = 5 or ExpType = 6; otherwise V_mito / V_cyto}
  d(ASP_c)/dtime = (-Rm_cyto) * J_ASPt / W_c
Component dH_c_dt
  values: H_c = 1e-07 molar
  d(H_c)/dtime = 0
Component dMg_c_dt
  values: Mg_c = 0.005 molar
  d(Mg_c)/dtime = 0
Component dK_c_dt
  values: K_c = 0.15 molar
  d(K_c)/dtime = 0
Component dPI_c_dt
  values: PI_c = 0.00011574 molar, conversion_factor = 1 mito per cyto
  Rm_cyto = V_mito / V_cyto
  d(PI_c)/dtime = {(-J_PIt) * conversion_factor / W_c if ExpType = 1 or ExpType = 2 or ExpType = 5 or ExpType = 6; otherwise (Rm_cyto * J_PIt + J_AtC) / W_c}
Component dATP_c_dt
  values: ATP_c = 1e-09 molar, conversion_factor = 1 mito per cyto
  Rm_cyto = V_mito / V_cyto
  d(ATP_c)/dtime = {((-(1 + W_c / 1)) * J_HK - conversion_factor * J_ATPt) / W_c if ExpType = 1 or ExpType = 2 or ExpType = 5 or ExpType = 6; otherwise ((-Rm_cyto) * J_ATPt + J_CKc + conversion_factor * J_AKc - J_AtC) / W_c}
Component dADP_c_dt
  values: ADP_c = 1e-09 molar, conversion_factor = 1 mito per cyto
  Rm_cyto = V_mito / V_cyto
  d(ADP_c)/dtime = {((1 + W_c / 1) * J_HK - conversion_factor * J_ADPt) / W_c if ExpType = 1 or ExpType = 2 or ExpType = 5 or ExpType = 6; otherwise ((-Rm_cyto) * J_ADPt - J_CKc - 2 * conversion_factor * J_AKc + J_AtC) / W_c}
Component dGLC_c_dt
  values: GLC_c = 1e-09 molar
  d(GLC_c)/dtime = {(-(1 + W_c / 1)) * J_HK / W_c if ExpType = 1 or ExpType = 2 or ExpType = 5 or ExpType = 6; otherwise 0}
Component dG6P_c_dt
  values: G6P_c = 1e-09 molar
  d(G6P_c)/dtime = {(1 + W_c / 1) * J_HK / W_c if ExpType = 1 or ExpType = 2 or ExpType = 5 or ExpType = 6; otherwise 0}
Component dPCr_c_dt
  values: PCr_c = 1e-09 molar
  d(PCr_c)/dtime = {0 if ExpType = 1 or ExpType = 2 or ExpType = 5 or ExpType = 6; otherwise (-J_CKc) / W_c}
Component dAMP_c_dt
  values: AMP_c = 1e-09 molar, conversion_factor = 1 mito per cyto
  Rm_cyto = V_mito / V_cyto
  d(AMP_c)/dtime = {0 if ExpType = 1 or ExpType = 2 or ExpType = 5 or ExpType = 6; otherwise ((-Rm_cyto) * J_AMPt + conversion_factor * J_AKc) / W_c}
Component dFAD_x_dt
  values: dFAD_x_dt = 0 molar per second, dFADH2_x_dt = 0 molar per second
  FAD_x = FAD_tot - FADH2_x
  FADH2_x = FAD_tot / 2
Component dH_x_dt
  values: H_x = 5.7919e-08 molar
  dH_x_dt = 0
  d(H_x)/dtime = ((dKB_dMg * dMgB_dK - alpha_Mg * alpha_K) * phi_H + (alpha_K * dHB_dMg - dHB_dK * dKB_dMg) * phi_Mg + (alpha_Mg * dHB_dK - dHB_dMg * dMgB_dK) * phi_K) / D
Component dMg_x_dt
  values: Mg_x = 0.0046388 molar
  d(Mg_x)/dtime = ((alpha_K * dMgB_dH - dKB_dH * dMgB_dK) * phi_H + (dKB_dH * dHB_dK - alpha_H * alpha_K) * phi_Mg + (alpha_H * dMgB_dK - dHB_dK * dMgB_dH) * phi_K) / D
  dMg_x_dt = 0
Component dK_x_dt
  values: K_x = 0.086878 molar
  d(K_x)/dtime = ((alpha_Mg * dKB_dH - dKB_dMg * dMgB_dH) * phi_H + (alpha_H * dKB_dMg - dKB_dH * dHB_dMg) * phi_Mg + (dMgB_dH * dHB_dMg - alpha_H * alpha_Mg) * phi_K) / D
  dK_x_dt = 0
Component BINDING_IONS
  values: B_x = 0.02 molar, K_BX = 1e-07 molar
  dHB_dMg = -(H_x * H_x / (KH_H_x * KMg_H_x * P_H_x^2) + H_x * ATP_x / (KH_ATP_x * KMg_ATP_x * P_ATP_x^2) + H_x * ADP_x / (KH_ADP_x * KMg_ADP_x * P_ADP_x^2) + H_x * AMP_x / (KH_AMP_x * KMg_AMP_x * P_AMP_x^2) + H_x * GTP_x / (KH_GTP_x * KMg_GTP_x * P_GTP_x^2) + H_x * GDP_x / (KH_GDP_x * KMg_GDP_x * P_GDP_x^2) + H_x * PI_x / (KH_PI_x * KMg_PI_x * P_PI_x^2) + H_x * NADH_x / (KH_NADH_x * KMg_NADH_x * P_NADH_x^2) + H_x * NAD_x / (KH_NAD_x * KMg_NAD_x * P_NAD_x^2) + H_x * QH2_x / (KH_QH2_x * KMg_QH2_x * P_QH2_x^2) + H_x * COQ_x / (KH_COQ_x * KMg_COQ_x * P_COQ_x^2) + H_x * PYR_x / (KH_PYR_x * KMg_PYR_x * P_PYR_x^2) + H_x * OAA_x / (KH_OAA_x * KMg_OAA_x * P_OAA_x^2) + H_x * ACCOA_x / (KH_ACCOA_x * KMg_ACCOA_x * P_ACCOA_x^2) + H_x * CIT_x / (KH_CIT_x * KMg_CIT_x * P_CIT_x^2) + H_x * ICIT_x / (KH_ICIT_x * KMg_ICIT_x * P_ICIT_x^2) + H_x * AKG_x / (KH_AKG_x * KMg_AKG_x * P_AKG_x^2) + H_x * SCOA_x / (KH_SCOA_x * KMg_SCOA_x * P_SCOA_x^2) + H_x * COASH_x / (KH_COASH_x * KMg_COASH_x * P_COASH_x^2) + H_x * SUC_x / (KH_SUC_x * KMg_SUC_x * P_SUC_x^2) + H_x * FUM_x / (KH_FUM_x * KMg_FUM_x * P_FUM_x^2) + H_x * MAL_x / (KH_MAL_x * KMg_MAL_x * P_MAL_x^2) + H_x * GLU_x / (KH_GLU_x * KMg_GLU_x * P_GLU_x^2) + H_x * ASP_x / (KH_ASP_x * KMg_ASP_x * P_ASP_x^2) + H_x * K_x / (KH_K_x * KMg_K_x * P_K_x^2) + H_x * Mg_x / (KH_Mg_x * KMg_Mg_x * P_Mg_x^2) + H_x * O2_x / (KH_O2_x * KMg_O2_x * P_O2_x^2) + H_x * FADH2_x / (KH_FADH2_x * KMg_FADH2_x * P_FADH2_x^2) + H_x * FAD_x / (KH_FAD_x * KMg_FAD_x * P_FAD_x^2) + H_x * CO2_tot_x / (KH_CO2_tot_x * KMg_CO2_tot_x * P_CO2_tot_x^2))
  dHB_dK = -(H_x * H_x / (KH_H_x * KK_H_x * P_H_x^2) + H_x * ATP_x / (KH_ATP_x * KK_ATP_x * P_ATP_x^2) + H_x * ADP_x / (KH_ADP_x * KK_ADP_x * P_ADP_x^2) + H_x * AMP_x / (KH_AMP_x * KK_AMP_x * P_AMP_x^2) + H_x * GTP_x / (KH_GTP_x * KK_GTP_x * P_GTP_x^2) + H_x * GDP_x / (KH_GDP_x * KK_GDP_x * P_GDP_x^2) + H_x * PI_x / (KH_PI_x * KK_PI_x * P_PI_x^2) + H_x * NADH_x / (KH_NADH_x * KK_NADH_x * P_NADH_x^2) + H_x * NAD_x / (KH_NAD_x * KK_NAD_x * P_NAD_x^2) + H_x * QH2_x / (KH_QH2_x * KK_QH2_x * P_QH2_x^2) + H_x * COQ_x / (KH_COQ_x * KK_COQ_x * P_COQ_x^2) + H_x * PYR_x / (KH_PYR_x * KK_PYR_x * P_PYR_x^2) + H_x * OAA_x / (KH_OAA_x * KK_OAA_x * P_OAA_x^2) + H_x * ACCOA_x / (KH_ACCOA_x * KK_ACCOA_x * P_ACCOA_x^2) + H_x * CIT_x / (KH_CIT_x * KK_CIT_x * P_CIT_x^2) + H_x * ICIT_x / (KH_ICIT_x * KK_ICIT_x * P_ICIT_x^2) + H_x * AKG_x / (KH_AKG_x * KK_AKG_x * P_AKG_x^2) + H_x * SCOA_x / (KH_SCOA_x * KK_SCOA_x * P_SCOA_x^2) + H_x * COASH_x / (KH_COASH_x * KK_COASH_x * P_COASH_x^2) + H_x * SUC_x / (KH_SUC_x * KK_SUC_x * P_SUC_x^2) + H_x * FUM_x / (KH_FUM_x * KK_FUM_x * P_FUM_x^2) + H_x * MAL_x / (KH_MAL_x * KK_MAL_x * P_MAL_x^2) + H_x * GLU_x / (KH_GLU_x * KK_GLU_x * P_GLU_x^2) + H_x * ASP_x / (KH_ASP_x * KK_ASP_x * P_ASP_x^2) + H_x * K_x / (KH_K_x * KK_K_x * P_K_x^2) + H_x * Mg_x / (KH_Mg_x * KK_Mg_x * P_Mg_x^2) + H_x * O2_x / (KH_O2_x * KK_O2_x * P_O2_x^2) + H_x * FADH2_x / (KH_FADH2_x * KK_FADH2_x * P_FADH2_x^2) + H_x * FAD_x / (KH_FAD_x * KK_FAD_x * P_FAD_x^2) + H_x * CO2_tot_x / (KH_CO2_tot_x * KK_CO2_tot_x * P_CO2_tot_x^2))
  dHB_dH = (1 + Mg_x / KMg_H_x + K_x / KK_H_x) * H_x / (KH_H_x * P_H_x^2) + (1 + Mg_x / KMg_ATP_x + K_x / KK_ATP_x) * ATP_x / (KH_ATP_x * P_ATP_x^2) + (1 + Mg_x / KMg_ADP_x + K_x / KK_ADP_x) * ADP_x / (KH_ADP_x * P_ADP_x^2) + (1 + Mg_x / KMg_AMP_x + K_x / KK_AMP_x) * AMP_x / (KH_AMP_x * P_AMP_x^2) + (1 + Mg_x / KMg_GTP_x + K_x / KK_GTP_x) * GTP_x / (KH_GTP_x * P_GTP_x^2) + (1 + Mg_x / KMg_GDP_x + K_x / KK_GDP_x) * GDP_x / (KH_GDP_x * P_GDP_x^2) + (1 + Mg_x / KMg_PI_x + K_x / KK_PI_x) * PI_x / (KH_PI_x * P_PI_x^2) + (1 + Mg_x / KMg_NADH_x + K_x / KK_NADH_x) * NADH_x / (KH_NADH_x * P_NADH_x^2) + (1 + Mg_x / KMg_NAD_x + K_x / KK_NAD_x) * NAD_x / (KH_NAD_x * P_NAD_x^2) + (1 + Mg_x / KMg_QH2_x + K_x / KK_QH2_x) * QH2_x / (KH_QH2_x * P_QH2_x^2) + (1 + Mg_x / KMg_COQ_x + K_x / KK_COQ_x) * COQ_x / (KH_COQ_x * P_COQ_x^2) + (1 + Mg_x / KMg_PYR_x + K_x / KK_PYR_x) * PYR_x / (KH_PYR_x * P_PYR_x^2) + (1 + Mg_x / KMg_OAA_x + K_x / KK_OAA_x) * OAA_x / (KH_OAA_x * P_OAA_x^2) + (1 + Mg_x / KMg_ACCOA_x + K_x / KK_ACCOA_x) * ACCOA_x / (KH_ACCOA_x * P_ACCOA_x^2) + (1 + Mg_x / KMg_CIT_x + K_x / KK_CIT_x) * CIT_x / (KH_CIT_x * P_CIT_x^2) + (1 + Mg_x / KMg_ICIT_x + K_x / KK_ICIT_x) * ICIT_x / (KH_ICIT_x * P_ICIT_x^2) + (1 + Mg_x / KMg_AKG_x + K_x / KK_AKG_x) * AKG_x / (KH_AKG_x * P_AKG_x^2) + (1 + Mg_x / KMg_SCOA_x + K_x / KK_SCOA_x) * SCOA_x / (KH_SCOA_x * P_SCOA_x^2) + (1 + Mg_x / KMg_COASH_x + K_x / KK_COASH_x) * COASH_x / (KH_COASH_x * P_COASH_x^2) + (1 + Mg_x / KMg_SUC_x + K_x / KK_SUC_x) * SUC_x / (KH_SUC_x * P_SUC_x^2) + (1 + Mg_x / KMg_FUM_x + K_x / KK_FUM_x) * FUM_x / (KH_FUM_x * P_FUM_x^2) + (1 + Mg_x / KMg_MAL_x + K_x / KK_MAL_x) * MAL_x / (KH_MAL_x * P_MAL_x^2) + (1 + Mg_x / KMg_GLU_x + K_x / KK_GLU_x) * GLU_x / (KH_GLU_x * P_GLU_x^2) + (1 + Mg_x / KMg_ASP_x + K_x / KK_ASP_x) * ASP_x / (KH_ASP_x * P_ASP_x^2) + (1 + Mg_x / KMg_K_x + K_x / KK_K_x) * K_x / (KH_K_x * P_K_x^2) + (1 + Mg_x / KMg_Mg_x + K_x / KK_Mg_x) * Mg_x / (KH_Mg_x * P_Mg_x^2) + (1 + Mg_x / KMg_O2_x + K_x / KK_O2_x) * O2_x / (KH_O2_x * P_O2_x^2) + (1 + Mg_x / KMg_FADH2_x + K_x / KK_FADH2_x) * FADH2_x / (KH_FADH2_x * P_FADH2_x^2) + (1 + Mg_x / KMg_FAD_x + K_x / KK_FAD_x) * FAD_x / (KH_FAD_x * P_FAD_x^2) + (1 + Mg_x / KMg_CO2_tot_x + K_x / KK_CO2_tot_x) * CO2_tot_x / (KH_CO2_tot_x * P_CO2_tot_x^2)
  dMgB_dH = -(Mg_x * H_x / (KMg_H_x * KH_H_x * P_H_x^2) + Mg_x * ATP_x / (KMg_ATP_x * KH_ATP_x * P_ATP_x^2) + Mg_x * ADP_x / (KMg_ADP_x * KH_ADP_x * P_ADP_x^2) + Mg_x * AMP_x / (KMg_AMP_x * KH_AMP_x * P_AMP_x^2) + Mg_x * GTP_x / (KMg_GTP_x * KH_GTP_x * P_GTP_x^2) + Mg_x * GDP_x / (KMg_GDP_x * KH_GDP_x * P_GDP_x^2) + Mg_x * PI_x / (KMg_PI_x * KH_PI_x * P_PI_x^2) + Mg_x * NADH_x / (KMg_NADH_x * KH_NADH_x * P_NADH_x^2) + Mg_x * NAD_x / (KMg_NAD_x * KH_NAD_x * P_NAD_x^2) + Mg_x * QH2_x / (KMg_QH2_x * KH_QH2_x * P_QH2_x^2) + Mg_x * COQ_x / (KMg_COQ_x * KH_COQ_x * P_COQ_x^2) + Mg_x * PYR_x / (KMg_PYR_x * KH_PYR_x * P_PYR_x^2) + Mg_x * OAA_x / (KMg_OAA_x * KH_OAA_x * P_OAA_x^2) + Mg_x * ACCOA_x / (KMg_ACCOA_x * KH_ACCOA_x * P_ACCOA_x^2) + Mg_x * CIT_x / (KMg_CIT_x * KH_CIT_x * P_CIT_x^2) + Mg_x * ICIT_x / (KMg_ICIT_x * KH_ICIT_x * P_ICIT_x^2) + Mg_x * AKG_x / (KMg_AKG_x * KH_AKG_x * P_AKG_x^2) + Mg_x * SCOA_x / (KMg_SCOA_x * KH_SCOA_x * P_SCOA_x^2) + Mg_x * COASH_x / (KMg_COASH_x * KH_COASH_x * P_COASH_x^2) + Mg_x * SUC_x / (KMg_SUC_x * KH_SUC_x * P_SUC_x^2) + Mg_x * FUM_x / (KMg_FUM_x * KH_FUM_x * P_FUM_x^2) + Mg_x * MAL_x / (KMg_MAL_x * KH_MAL_x * P_MAL_x^2) + Mg_x * GLU_x / (KMg_GLU_x * KH_GLU_x * P_GLU_x^2) + Mg_x * ASP_x / (KMg_ASP_x * KH_ASP_x * P_ASP_x^2) + Mg_x * K_x / (KMg_K_x * KH_K_x * P_K_x^2) + Mg_x * Mg_x / (KMg_Mg_x * KH_Mg_x * P_Mg_x^2) + Mg_x * O2_x / (KMg_O2_x * KH_O2_x * P_O2_x^2) + Mg_x * FADH2_x / (KMg_FADH2_x * KH_FADH2_x * P_FADH2_x^2) + Mg_x * FAD_x / (KMg_FAD_x * KH_FAD_x * P_FAD_x^2) + Mg_x * CO2_tot_x / (KMg_CO2_tot_x * KH_CO2_tot_x * P_CO2_tot_x^2))
  dMgB_dK = -(Mg_x * H_x / (KMg_H_x * KK_H_x * P_H_x^2) + Mg_x * ATP_x / (KMg_ATP_x * KK_ATP_x * P_ATP_x^2) + Mg_x * ADP_x / (KMg_ADP_x * KK_ADP_x * P_ADP_x^2) + Mg_x * AMP_x / (KMg_AMP_x * KK_AMP_x * P_AMP_x^2) + Mg_x * GTP_x / (KMg_GTP_x * KK_GTP_x * P_GTP_x^2) + Mg_x * GDP_x / (KMg_GDP_x * KK_GDP_x * P_GDP_x^2) + Mg_x * PI_x / (KMg_PI_x * KK_PI_x * P_PI_x^2) + Mg_x * NADH_x / (KMg_NADH_x * KK_NADH_x * P_NADH_x^2) + Mg_x * NAD_x / (KMg_NAD_x * KK_NAD_x * P_NAD_x^2) + Mg_x * QH2_x / (KMg_QH2_x * KK_QH2_x * P_QH2_x^2) + Mg_x * COQ_x / (KMg_COQ_x * KK_COQ_x * P_COQ_x^2) + Mg_x * PYR_x / (KMg_PYR_x * KK_PYR_x * P_PYR_x^2) + Mg_x * OAA_x / (KMg_OAA_x * KK_OAA_x * P_OAA_x^2) + Mg_x * ACCOA_x / (KMg_ACCOA_x * KK_ACCOA_x * P_ACCOA_x^2) + Mg_x * CIT_x / (KMg_CIT_x * KK_CIT_x * P_CIT_x^2) + Mg_x * ICIT_x / (KMg_ICIT_x * KK_ICIT_x * P_ICIT_x^2) + Mg_x * AKG_x / (KMg_AKG_x * KK_AKG_x * P_AKG_x^2) + Mg_x * SCOA_x / (KMg_SCOA_x * KK_SCOA_x * P_SCOA_x^2) + Mg_x * COASH_x / (KMg_COASH_x * KK_COASH_x * P_COASH_x^2) + Mg_x * SUC_x / (KMg_SUC_x * KK_SUC_x * P_SUC_x^2) + Mg_x * FUM_x / (KMg_FUM_x * KK_FUM_x * P_FUM_x^2) + Mg_x * MAL_x / (KMg_MAL_x * KK_MAL_x * P_MAL_x^2) + Mg_x * GLU_x / (KMg_GLU_x * KK_GLU_x * P_GLU_x^2) + Mg_x * ASP_x / (KMg_ASP_x * KK_ASP_x * P_ASP_x^2) + Mg_x * K_x / (KMg_K_x * KK_K_x * P_K_x^2) + Mg_x * Mg_x / (KMg_Mg_x * KK_Mg_x * P_Mg_x^2) + Mg_x * O2_x / (KMg_O2_x * KK_O2_x * P_O2_x^2) + Mg_x * FADH2_x / (KMg_FADH2_x * KK_FADH2_x * P_FADH2_x^2) + Mg_x * FAD_x / (KMg_FAD_x * KK_FAD_x * P_FAD_x^2) + Mg_x * CO2_tot_x / (KMg_CO2_tot_x * KK_CO2_tot_x * P_CO2_tot_x^2))
  dMgB_dMg = (1 + H_x / KH_H_x + K_x / KK_H_x) * H_x / (KMg_H_x * P_H_x^2) + (1 + H_x / KH_ATP_x + K_x / KK_ATP_x) * ATP_x / (KMg_ATP_x * P_ATP_x^2) + (1 + H_x / KH_ADP_x + K_x / KK_ADP_x) * ADP_x / (KMg_ADP_x * P_ADP_x^2) + (1 + H_x / KH_AMP_x + K_x / KK_AMP_x) * AMP_x / (KMg_AMP_x * P_AMP_x^2) + (1 + H_x / KH_GTP_x + K_x / KK_GTP_x) * GTP_x / (KMg_GTP_x * P_GTP_x^2) + (1 + H_x / KH_GDP_x + K_x / KK_GDP_x) * GDP_x / (KMg_GDP_x * P_GDP_x^2) + (1 + H_x / KH_PI_x + K_x / KK_PI_x) * PI_x / (KMg_PI_x * P_PI_x^2) + (1 + H_x / KH_NADH_x + K_x / KK_NADH_x) * NADH_x / (KMg_NADH_x * P_NADH_x^2) + (1 + H_x / KH_NAD_x + K_x / KK_NAD_x) * NAD_x / (KMg_NAD_x * P_NAD_x^2) + (1 + H_x / KH_QH2_x + K_x / KK_QH2_x) * QH2_x / (KMg_QH2_x * P_QH2_x^2) + (1 + H_x / KH_COQ_x + K_x / KK_COQ_x) * COQ_x / (KMg_COQ_x * P_COQ_x^2) + (1 + H_x / KH_PYR_x + K_x / KK_PYR_x) * PYR_x / (KMg_PYR_x * P_PYR_x^2) + (1 + H_x / KH_OAA_x + K_x / KK_OAA_x) * OAA_x / (KMg_OAA_x * P_OAA_x^2) + (1 + H_x / KH_ACCOA_x + K_x / KK_ACCOA_x) * ACCOA_x / (KMg_ACCOA_x * P_ACCOA_x^2) + (1 + H_x / KH_CIT_x + K_x / KK_CIT_x) * CIT_x / (KMg_CIT_x * P_CIT_x^2) + (1 + H_x / KH_ICIT_x + K_x / KK_ICIT_x) * ICIT_x / (KMg_ICIT_x * P_ICIT_x^2) + (1 + H_x / KH_AKG_x + K_x / KK_AKG_x) * AKG_x / (KMg_AKG_x * P_AKG_x^2) + (1 + H_x / KH_SCOA_x + K_x / KK_SCOA_x) * SCOA_x / (KMg_SCOA_x * P_SCOA_x^2) + (1 + H_x / KH_COASH_x + K_x / KK_COASH_x) * COASH_x / (KMg_COASH_x * P_COASH_x^2) + (1 + H_x / KH_SUC_x + K_x / KK_SUC_x) * SUC_x / (KMg_SUC_x * P_SUC_x^2) + (1 + H_x / KH_FUM_x + K_x / KK_FUM_x) * FUM_x / (KMg_FUM_x * P_FUM_x^2) + (1 + H_x / KH_MAL_x + K_x / KK_MAL_x) * MAL_x / (KMg_MAL_x * P_MAL_x^2) + (1 + H_x / KH_GLU_x + K_x / KK_GLU_x) * GLU_x / (KMg_GLU_x * P_GLU_x^2) + (1 + H_x / KH_ASP_x + K_x / KK_ASP_x) * ASP_x / (KMg_ASP_x * P_ASP_x^2) + (1 + H_x / KH_K_x + K_x / KK_K_x) * K_x / (KMg_K_x * P_K_x^2) + (1 + H_x / KH_Mg_x + K_x / KK_Mg_x) * Mg_x / (KMg_Mg_x * P_Mg_x^2) + (1 + H_x / KH_O2_x + K_x / KK_O2_x) * O2_x / (KMg_O2_x * P_O2_x^2) + (1 + H_x / KH_FADH2_x + K_x / KK_FADH2_x) * FADH2_x / (KMg_FADH2_x * P_FADH2_x^2) + (1 + H_x / KH_FAD_x + K_x / KK_FAD_x) * FAD_x / (KMg_FAD_x * P_FAD_x^2) + (1 + H_x / KH_CO2_tot_x + K_x / KK_CO2_tot_x) * CO2_tot_x / (KMg_CO2_tot_x * P_CO2_tot_x^2)
  dKB_dH = -(K_x * H_x / (KK_H_x * KH_H_x * P_H_x^2) + K_x * ATP_x / (KK_ATP_x * KH_ATP_x * P_ATP_x^2) + K_x * ADP_x / (KK_ADP_x * KH_ADP_x * P_ADP_x^2) + K_x * AMP_x / (KK_AMP_x * KH_AMP_x * P_AMP_x^2) + K_x * GTP_x / (KK_GTP_x * KH_GTP_x * P_GTP_x^2) + K_x * GDP_x / (KK_GDP_x * KH_GDP_x * P_GDP_x^2) + K_x * PI_x / (KK_PI_x * KH_PI_x * P_PI_x^2) + K_x * NADH_x / (KK_NADH_x * KH_NADH_x * P_NADH_x^2) + K_x * NAD_x / (KK_NAD_x * KH_NAD_x * P_NAD_x^2) + K_x * QH2_x / (KK_QH2_x * KH_QH2_x * P_QH2_x^2) + K_x * COQ_x / (KK_COQ_x * KH_COQ_x * P_COQ_x^2) + K_x * PYR_x / (KK_PYR_x * KH_PYR_x * P_PYR_x^2) + K_x * OAA_x / (KK_OAA_x * KH_OAA_x * P_OAA_x^2) + K_x * ACCOA_x / (KK_ACCOA_x * KH_ACCOA_x * P_ACCOA_x^2) + K_x * CIT_x / (KK_CIT_x * KH_CIT_x * P_CIT_x^2) + K_x * ICIT_x / (KK_ICIT_x * KH_ICIT_x * P_ICIT_x^2) + K_x * AKG_x / (KK_AKG_x * KH_AKG_x * P_AKG_x^2) + K_x * SCOA_x / (KK_SCOA_x * KH_SCOA_x * P_SCOA_x^2) + K_x * COASH_x / (KK_COASH_x * KH_COASH_x * P_COASH_x^2) + K_x * SUC_x / (KK_SUC_x * KH_SUC_x * P_SUC_x^2) + K_x * FUM_x / (KK_FUM_x * KH_FUM_x * P_FUM_x^2) + K_x * MAL_x / (KK_MAL_x * KH_MAL_x * P_MAL_x^2) + K_x * GLU_x / (KK_GLU_x * KH_GLU_x * P_GLU_x^2) + K_x * ASP_x / (KK_ASP_x * KH_ASP_x * P_ASP_x^2) + K_x * K_x / (KK_K_x * KH_K_x * P_K_x^2) + K_x * Mg_x / (KK_Mg_x * KH_Mg_x * P_Mg_x^2) + K_x * O2_x / (KK_O2_x * KH_O2_x * P_O2_x^2) + K_x * FADH2_x / (KK_FADH2_x * KH_FADH2_x * P_FADH2_x^2) + K_x * FAD_x / (KK_FAD_x * KH_FAD_x * P_FAD_x^2) + K_x * CO2_tot_x / (KK_CO2_tot_x * KH_CO2_tot_x * P_CO2_tot_x^2))
  dKB_dMg = -(K_x * H_x / (KK_H_x * KMg_H_x * P_H_x^2) + K_x * ATP_x / (KK_ATP_x * KMg_ATP_x * P_ATP_x^2) + K_x * ADP_x / (KK_ADP_x * KMg_ADP_x * P_ADP_x^2) + K_x * AMP_x / (KK_AMP_x * KMg_AMP_x * P_AMP_x^2) + K_x * GTP_x / (KK_GTP_x * KMg_GTP_x * P_GTP_x^2) + K_x * GDP_x / (KK_GDP_x * KMg_GDP_x * P_GDP_x^2) + K_x * PI_x / (KK_PI_x * KMg_PI_x * P_PI_x^2) + K_x * NADH_x / (KK_NADH_x * KMg_NADH_x * P_NADH_x^2) + K_x * NAD_x / (KK_NAD_x * KMg_NAD_x * P_NAD_x^2) + K_x * QH2_x / (KK_QH2_x * KMg_QH2_x * P_QH2_x^2) + K_x * COQ_x / (KK_COQ_x * KMg_COQ_x * P_COQ_x^2) + K_x * PYR_x / (KK_PYR_x * KMg_PYR_x * P_PYR_x^2) + K_x * OAA_x / (KK_OAA_x * KMg_OAA_x * P_OAA_x^2) + K_x * ACCOA_x / (KK_ACCOA_x * KMg_ACCOA_x * P_ACCOA_x^2) + K_x * CIT_x / (KK_CIT_x * KMg_CIT_x * P_CIT_x^2) + K_x * ICIT_x / (KK_ICIT_x * KMg_ICIT_x * P_ICIT_x^2) + K_x * AKG_x / (KK_AKG_x * KMg_AKG_x * P_AKG_x^2) + K_x * SCOA_x / (KK_SCOA_x * KMg_SCOA_x * P_SCOA_x^2) + K_x * COASH_x / (KK_COASH_x * KMg_COASH_x * P_COASH_x^2) + K_x * SUC_x / (KK_SUC_x * KMg_SUC_x * P_SUC_x^2) + K_x * FUM_x / (KK_FUM_x * KMg_FUM_x * P_FUM_x^2) + K_x * MAL_x / (KK_MAL_x * KMg_MAL_x * P_MAL_x^2) + K_x * GLU_x / (KK_GLU_x * KMg_GLU_x * P_GLU_x^2) + K_x * ASP_x / (KK_ASP_x * KMg_ASP_x * P_ASP_x^2) + K_x * K_x / (KK_K_x * KMg_K_x * P_K_x^2) + K_x * Mg_x / (KK_Mg_x * KMg_Mg_x * P_Mg_x^2) + K_x * O2_x / (KK_O2_x * KMg_O2_x * P_O2_x^2) + K_x * FADH2_x / (KK_FADH2_x * KMg_FADH2_x * P_FADH2_x^2) + K_x * FAD_x / (KK_FAD_x * KMg_FAD_x * P_FAD_x^2) + K_x * CO2_tot_x / (KK_CO2_tot_x * KMg_CO2_tot_x * P_CO2_tot_x^2))
  dKB_dK = (1 + H_x / KH_H_x + Mg_x / KMg_H_x) * H_x / (KK_H_x * P_H_x^2) + (1 + H_x / KH_ATP_x + Mg_x / KMg_ATP_x) * ATP_x / (KK_ATP_x * P_ATP_x^2) + (1 + H_x / KH_ADP_x + Mg_x / KMg_ADP_x) * ADP_x / (KK_ADP_x * P_ADP_x^2) + (1 + H_x / KH_AMP_x + Mg_x / KMg_AMP_x) * AMP_x / (KK_AMP_x * P_AMP_x^2) + (1 + H_x / KH_GTP_x + Mg_x / KMg_GTP_x) * GTP_x / (KK_GTP_x * P_GTP_x^2) + (1 + H_x / KH_GDP_x + Mg_x / KMg_GDP_x) * GDP_x / (KK_GDP_x * P_GDP_x^2) + (1 + H_x / KH_PI_x + Mg_x / KMg_PI_x) * PI_x / (KK_PI_x * P_PI_x^2) + (1 + H_x / KH_NADH_x + Mg_x / KMg_NADH_x) * NADH_x / (KK_NADH_x * P_NADH_x^2) + (1 + H_x / KH_NAD_x + Mg_x / KMg_NAD_x) * NAD_x / (KK_NAD_x * P_NAD_x^2) + (1 + H_x / KH_QH2_x + Mg_x / KMg_QH2_x) * QH2_x / (KK_QH2_x * P_QH2_x^2) + (1 + H_x / KH_COQ_x + Mg_x / KMg_COQ_x) * COQ_x / (KK_COQ_x * P_COQ_x^2) + (1 + H_x / KH_PYR_x + Mg_x / KMg_PYR_x) * PYR_x / (KK_PYR_x * P_PYR_x^2) + (1 + H_x / KH_OAA_x + Mg_x / KMg_OAA_x) * OAA_x / (KK_OAA_x * P_OAA_x^2) + (1 + H_x / KH_ACCOA_x + Mg_x / KMg_ACCOA_x) * ACCOA_x / (KK_ACCOA_x * P_ACCOA_x^2) + (1 + H_x / KH_CIT_x + Mg_x / KMg_CIT_x) * CIT_x / (KK_CIT_x * P_CIT_x^2) + (1 + H_x / KH_ICIT_x + Mg_x / KMg_ICIT_x) * ICIT_x / (KK_ICIT_x * P_ICIT_x^2) + (1 + H_x / KH_AKG_x + Mg_x / KMg_AKG_x) * AKG_x / (KK_AKG_x * P_AKG_x^2) + (1 + H_x / KH_SCOA_x + Mg_x / KMg_SCOA_x) * SCOA_x / (KK_SCOA_x * P_SCOA_x^2) + (1 + H_x / KH_COASH_x + Mg_x / KMg_COASH_x) * COASH_x / (KK_COASH_x * P_COASH_x^2) + (1 + H_x / KH_SUC_x + Mg_x / KMg_SUC_x) * SUC_x / (KK_SUC_x * P_SUC_x^2) + (1 + H_x / KH_FUM_x + Mg_x / KMg_FUM_x) * FUM_x / (KK_FUM_x * P_FUM_x^2) + (1 + H_x / KH_MAL_x + Mg_x / KMg_MAL_x) * MAL_x / (KK_MAL_x * P_MAL_x^2) + (1 + H_x / KH_GLU_x + Mg_x / KMg_GLU_x) * GLU_x / (KK_GLU_x * P_GLU_x^2) + (1 + H_x / KH_ASP_x + Mg_x / KMg_ASP_x) * ASP_x / (KK_ASP_x * P_ASP_x^2) + (1 + H_x / KH_K_x + Mg_x / KMg_K_x) * K_x / (KK_K_x * P_K_x^2) + (1 + H_x / KH_Mg_x + Mg_x / KMg_Mg_x) * Mg_x / (KK_Mg_x * P_Mg_x^2) + (1 + H_x / KH_O2_x + Mg_x / KMg_O2_x) * O2_x / (KK_O2_x * P_O2_x^2) + (1 + H_x / KH_FADH2_x + Mg_x / KMg_FADH2_x) * FADH2_x / (KK_FADH2_x * P_FADH2_x^2) + (1 + H_x / KH_FAD_x + Mg_x / KMg_FAD_x) * FAD_x / (KK_FAD_x * P_FAD_x^2) + (1 + H_x / KH_CO2_tot_x + Mg_x / KMg_CO2_tot_x) * CO2_tot_x / (KK_CO2_tot_x * P_CO2_tot_x^2)
  J_H_t = (-J_pdh + 2 * J_cits - J_akgd + J_scoas + J_mdh + J_PYRH + J_GLUH + J_CITMAL - J_ASPGLU - 5 * J_C1 - 2 * J_C3 - 4 * J_C4 + (n_A - 1) * J_F1 + 2 * J_PIHt + J_Hle - J_KH) / W_x
  J_Mg_t = 0
  J_K_t = J_KH / W_x
  phi_H = -(H_x * dH_x_dt / (KH_H_x * P_H_x) + H_x * dATP_x_dt / (KH_ATP_x * P_ATP_x) + H_x * dADP_x_dt / (KH_ADP_x * P_ADP_x) + H_x * dAMP_x_dt / (KH_AMP_x * P_AMP_x) + H_x * dGTP_x_dt / (KH_GTP_x * P_GTP_x) + H_x * dGDP_x_dt / (KH_GDP_x * P_GDP_x) + H_x * dPI_x_dt / (KH_PI_x * P_PI_x) + H_x * dNADH_x_dt / (KH_NADH_x * P_NADH_x) + H_x * dNAD_x_dt / (KH_NAD_x * P_NAD_x) + H_x * dQH2_x_dt / (KH_QH2_x * P_QH2_x) + H_x * dCOQ_x_dt / (KH_COQ_x * P_COQ_x) + H_x * dPYR_x_dt / (KH_PYR_x * P_PYR_x) + H_x * dOAA_x_dt / (KH_OAA_x * P_OAA_x) + H_x * dACCOA_x_dt / (KH_ACCOA_x * P_ACCOA_x) + H_x * dCIT_x_dt / (KH_CIT_x * P_CIT_x) + H_x * dICIT_x_dt / (KH_ICIT_x * P_ICIT_x) + H_x * dAKG_x_dt / (KH_AKG_x * P_AKG_x) + H_x * dSCOA_x_dt / (KH_SCOA_x * P_SCOA_x) + H_x * dCOASH_x_dt / (KH_COASH_x * P_COASH_x) + H_x * dSUC_x_dt / (KH_SUC_x * P_SUC_x) + H_x * dFUM_x_dt / (KH_FUM_x * P_FUM_x) + H_x * dMAL_x_dt / (KH_MAL_x * P_MAL_x) + H_x * dGLU_x_dt / (KH_GLU_x * P_GLU_x) + H_x * dASP_x_dt / (KH_ASP_x * P_ASP_x) + H_x * dK_x_dt / (KH_K_x * P_K_x) + H_x * dMg_x_dt / (KH_Mg_x * P_Mg_x) + H_x * dO2_x_dt / (KH_O2_x * P_O2_x) + H_x * dFADH2_x_dt / (KH_FADH2_x * P_FADH2_x) + H_x * dFAD_x_dt / (KH_FAD_x * P_FAD_x) + H_x * dCO2_tot_x_dt / (KH_CO2_tot_x * P_CO2_tot_x)) + J_H_t
  phi_Mg = -(Mg_x * dH_x_dt / (KMg_H_x * P_H_x) + Mg_x * dATP_x_dt / (KMg_ATP_x * P_ATP_x) + Mg_x * dADP_x_dt / (KMg_ADP_x * P_ADP_x) + Mg_x * dAMP_x_dt / (KMg_AMP_x * P_AMP_x) + Mg_x * dGTP_x_dt / (KMg_GTP_x * P_GTP_x) + Mg_x * dGDP_x_dt / (KMg_GDP_x * P_GDP_x) + Mg_x * dPI_x_dt / (KMg_PI_x * P_PI_x) + Mg_x * dNADH_x_dt / (KMg_NADH_x * P_NADH_x) + Mg_x * dNAD_x_dt / (KMg_NAD_x * P_NAD_x) + Mg_x * dQH2_x_dt / (KMg_QH2_x * P_QH2_x) + Mg_x * dCOQ_x_dt / (KMg_COQ_x * P_COQ_x) + Mg_x * dPYR_x_dt / (KMg_PYR_x * P_PYR_x) + Mg_x * dOAA_x_dt / (KMg_OAA_x * P_OAA_x) + Mg_x * dACCOA_x_dt / (KMg_ACCOA_x * P_ACCOA_x) + Mg_x * dCIT_x_dt / (KMg_CIT_x * P_CIT_x) + Mg_x * dICIT_x_dt / (KMg_ICIT_x * P_ICIT_x) + Mg_x * dAKG_x_dt / (KMg_AKG_x * P_AKG_x) + Mg_x * dSCOA_x_dt / (KMg_SCOA_x * P_SCOA_x) + Mg_x * dCOASH_x_dt / (KMg_COASH_x * P_COASH_x) + Mg_x * dSUC_x_dt / (KMg_SUC_x * P_SUC_x) + Mg_x * dFUM_x_dt / (KMg_FUM_x * P_FUM_x) + Mg_x * dMAL_x_dt / (KMg_MAL_x * P_MAL_x) + Mg_x * dGLU_x_dt / (KMg_GLU_x * P_GLU_x) + Mg_x * dASP_x_dt / (KMg_ASP_x * P_ASP_x) + Mg_x * dK_x_dt / (KMg_K_x * P_K_x) + Mg_x * dMg_x_dt / (KMg_Mg_x * P_Mg_x) + Mg_x * dO2_x_dt / (KMg_O2_x * P_O2_x) + Mg_x * dFADH2_x_dt / (KMg_FADH2_x * P_FADH2_x) + Mg_x * dFAD_x_dt / (KMg_FAD_x * P_FAD_x) + Mg_x * dCO2_tot_x_dt / (KMg_CO2_tot_x * P_CO2_tot_x)) + J_Mg_t
  phi_K = -(K_x * dH_x_dt / (KK_H_x * P_H_x) + K_x * dATP_x_dt / (KK_ATP_x * P_ATP_x) + K_x * dADP_x_dt / (KK_ADP_x * P_ADP_x) + K_x * dAMP_x_dt / (KK_AMP_x * P_AMP_x) + K_x * dGTP_x_dt / (KK_GTP_x * P_GTP_x) + K_x * dGDP_x_dt / (KK_GDP_x * P_GDP_x) + K_x * dPI_x_dt / (KK_PI_x * P_PI_x) + K_x * dNADH_x_dt / (KK_NADH_x * P_NADH_x) + K_x * dNAD_x_dt / (KK_NAD_x * P_NAD_x) + K_x * dQH2_x_dt / (KK_QH2_x * P_QH2_x) + K_x * dCOQ_x_dt / (KK_COQ_x * P_COQ_x) + K_x * dPYR_x_dt / (KK_PYR_x * P_PYR_x) + K_x * dOAA_x_dt / (KK_OAA_x * P_OAA_x) + K_x * dACCOA_x_dt / (KK_ACCOA_x * P_ACCOA_x) + K_x * dCIT_x_dt / (KK_CIT_x * P_CIT_x) + K_x * dICIT_x_dt / (KK_ICIT_x * P_ICIT_x) + K_x * dAKG_x_dt / (KK_AKG_x * P_AKG_x) + K_x * dSCOA_x_dt / (KK_SCOA_x * P_SCOA_x) + K_x * dCOASH_x_dt / (KK_COASH_x * P_COASH_x) + K_x * dSUC_x_dt / (KK_SUC_x * P_SUC_x) + K_x * dFUM_x_dt / (KK_FUM_x * P_FUM_x) + K_x * dMAL_x_dt / (KK_MAL_x * P_MAL_x) + K_x * dGLU_x_dt / (KK_GLU_x * P_GLU_x) + K_x * dASP_x_dt / (KK_ASP_x * P_ASP_x) + K_x * dK_x_dt / (KK_K_x * P_K_x) + K_x * dMg_x_dt / (KK_Mg_x * P_Mg_x) + K_x * dO2_x_dt / (KK_O2_x * P_O2_x) + K_x * dFADH2_x_dt / (KK_FADH2_x * P_FADH2_x) + K_x * dFAD_x_dt / (KK_FAD_x * P_FAD_x) + K_x * dCO2_tot_x_dt / (KK_CO2_tot_x * P_CO2_tot_x)) + J_K_t
  alpha_H = 1 + dHB_dH + B_x / (K_BX * (1 + H_x / K_BX)^2)
  alpha_Mg = 1 + dMgB_dMg
  alpha_K = 1 + dKB_dK
  D = alpha_H * dKB_dMg * dMgB_dK + alpha_K * dHB_dMg * dMgB_dH + alpha_Mg * dHB_dK * dKB_dH - alpha_Mg * alpha_K * alpha_H - dHB_dK * dKB_dMg * dMgB_dH - dHB_dMg * dMgB_dK * dKB_dH